Relations of Homo sapiens MIR3127 in Comparative Toxicogenomics Database, through Pathway Commons

MIR3127 is affected by sodium arsenite [PMID 34032870]; valproic acid [PMID 29154799].